Pathway figure: The increase in protein tyrosine phosphorylation during capacitation has been shown to be regulated by a cAMP-dependent pathway involving protein kinase A (PKA), receptor tyrosine kinase pathway, and by the nonreceptor protein tyrosine kinase pathway
Paper: Major regulatory mechanisms involved in sperm motility. Rute Pereira, et al. Asian J Androl. 2017 Jan-Feb;19(1):5-14. PMC5227674, F2

Caption: The increase in protein tyrosine phosphorylation during capacitation has been shown to be regulated by a cAMP-dependent pathway involving protein kinase A (PKA), receptor tyrosine kinase pathway, and by the nonreceptor protein tyrosine kinase pathway. cAMP has been shown to activate PKA, which in turn regulates protein tyrosine phosphorylation. The binding of PKA regulatory subunit to the AKAP family of proteins promotes an increase in tyrosine phosphorylation of sperm proteins by indirect activation of Tyrosine kinases (TKs). In human sperm, AKAPs proteins, namely AKAP3 and FSP95, are the most prominent tyrosine phosphorylated proteins during capacitation. Receptors TK is transmembrane proteins having an extracellular ligand binding domain and an intracellular tyrosine kinase domain. Upon extracellular ligand binding, a receptor TK are activated and then phosphorylates it (autophosphorylation) or other proteins. By contrast, nonreceptor protein TK lacks a transmembrane domain, most are soluble intracellular proteins located in the cytoplasm, nucleus, or anchored to the inner leaflet of the plasma membrane. Tyrosine and protein phosphorylation of the sperm flagellar proteins leads to capacitation of human sperm.
